Pathway figure: Biosynthetic pathway of steviol constructed in a heterologous host, E
Paper: Redesign and reconstruction of a steviol-biosynthetic pathway for enhanced production of steviol in Escherichia coli. Jun Ho Moon, et al. Microb Cell Fact. 2020;19:20. PMC6998089, F1

Caption: The biosynthetic pathway of steviol constructed in a heterologous host, E. coli. IPP, the precursor of steviol, is synthesized by the endogenous MEP pathway of E. coli. FPP is converted to steviol by the exogenous steviol synthesis pathway. Single arrows represent single-step reactions, while triple arrows denote multistep reactions. Red arrows indicate overexpressed genes intended to enhance the precursor pool. The genes (dxs from Bacillus subtilis, dxr from E. coli, and idi and ispA from Enterococcus sp.) were integrated into the genome of the MG1655 strain. CDPS, ent-copalyl diphosphate synthase; CPR, NADPH–cytochrome P450 reductase; DMAPP, dimethylallyl pyrophosphate; DXP, 1-deoxy-d-xylulose 5-phosphate; DXR, 1-deoxy-d-xylulose 5-phosphate reductoisomerase; DXS, 1-deoxyxylulose-5-phosphate synthase; FPP, farnesyl diphosphate; G3P, glyceraldehyde-3-phosphate; GPP, geranyl diphosphate; GGPPS, geranylgeranyl diphosphate synthase; IDI, isopentenyl diphosphate isomerase; IPP, isopentenyl pyrophosphate; IspA, farnesyl diphosphate synthase; KAH, kaurenoic acid 13-hydroxylase; KO, ent-kaurene oxidase; KS, ent-kaurene synthase; MEP, 2-C-methylerythritol 4-phosphate; Pyr, pyruvate
